EPHA4: innate immunity interactions
Curated in InnateDB. Organism: Homo sapiens.

EPHA4 interacts with POLR2F (transcriptional regulation; EPHA4 dna). chromatin immunoprecipitation assay, lymphocyte, Burkitt lymphoma cell line, PMID 23994473
IKBKG interacts with EPHA4 (physical association). protein array, PMID 20098747